A glycan

## Properties
- Mass: 1554.4
- Composition: (Gal)1 (GlcNAc)3 (LFuc)1 (Man)3 (Xyl)1

Name of this glycan: (Gal)1 (GlcNAc)3 (LFuc)1 (Man)3 (Xyl)1
KEGG glycan G05218

## Cross-references
- CCSD
- GlyTouCan: G50718NV
- JCGGDB: JCGG-STR011503
